Type: protein
Organism: Homo sapiens

Targets:
- [this protein] is a component of Rix1 complex (complex). PMID 22190735
- [this protein] increases the expression of NR3C1 by transcriptional regulation. PMID 18682536

Regulator: PELP1
Identifier: Q8IZL8
Protein name: Proline-, glutamic acid- and leucine-rich protein 1